maleic acid
Homo sapiens, Comparative Toxicogenomics Database, MeSH C030272

Maleic acid results in increased expression of mRNA:
- ABCA7, AGAP1, C20orf173, CCBE1, CIBAR1P2, CLDN25, CR1, CRACR2B, EXOC3L2, FAM153A, FBXO40, FCGR1A, FCGR1BP, FMO1, GAB3, GGT5, GNRHR, GRIA1, IGF1, NFAT5, OR11G2, OR6C65, PCDHAC1, PKD1L1, RSPH6A, S100A3, SKAP1, SLC25A48, SOX17, SPANXD, SPATA1, SPEM1, TCAF2, TNF, ZNF671 (PMID 28392987)

Maleic acid results in decreased expression of mRNA:
- AKT2, B4GALNT4, H2BC8, KCNC1, PDPK1, ZGRF1, ZNF800 (PMID 28392987)

Effects on cell and tissue processes:
- maleic acid affects calcium ion homeostasis, in Neurons, Cell Line, Tumor (PMID 28392987)
